Pathway figure: A new model of ABA regulation of root growth through miRNA-mediated pathways
Paper: Exploration of ABA Responsive miRNAs Reveals a New Hormone Signaling Crosstalk Pathway Regulating Root Growth of Populus euphratica. Conglong Lian, et al. Int J Mol Sci. 2018 May;19(5):1481. PMC5983633, F10
Candidate Homo sapiens genes, from OCR of the figure and alias matching: FBXO6, DEFB4A, ELK4, PSAP, PTPRH, RAB27A, RAMAC, CCDC26

Caption: A new model of ABA regulation of root growth through miRNA-mediated pathways. The arrow indicates positive regulation. The inverted “T” denotes the interactions among miRNA-target genes predicted and investigated in this study; the “arrows” mean “involved in”. RGL1: repressor of GA1-like (Potri.012G093900); BAK1: BRASSINOSTEROID INSENSITIVE 1-ASSOCIATED RECEPTOR KINASE 1-RELATED (Potri.009G090700.1); HD-ZIP III: Class III Homeodomain Leucine Zipper (Potri.004G211300); FBX: F-box protein (Potri.001G057100); bHLH: basic helix-loop-helix protein (Potri.014G099700); SAP1: A20/AN1 zinc-finger containing stress-associated protein 1 (Potri.010G076700).
